Reaction: 4-coumarate (MNXM1370020) + NH4(+) (MNXM729302) = L-tyrosine (MNXM76)
Mass and charge balanced.

The same reaction in each source database:
- SABIO-RK: L-Tyrosine = NH3 + 4-Coumarate

Names: tyrosine ammonia-lyase; phenylalanine ammonia-lyase; phenylalanine/tyrosine ammonia-lyase
EC numbers: 4.3.1.23 (tyrosine ammonia-lyase); 4.3.1.24 (phenylalanine ammonia-lyase); 4.3.1.25 (phenylalanine/tyrosine ammonia-lyase)
Source identifiers: SABIO-RK 1100
MetaNetX MNXR195623
